Reaction: NADH (MNXM10) + acetyl-CoA (MNXM1104266) + (7Z,10Z,13Z,16Z)-docosatetraenoyl-CoA (MNXM1104760) + H(+) (MNXM1) + H2O2 (MNXM732620) = (9Z,12Z,15Z,18Z)-tetracosatetraenoyl-CoA (MNXM1104014) + CoA (MNXM727276) + O2 (MNXM735438) + NAD(+) (MNXM8) + H2O (WATER)
Mass and charge balanced.
Compounds:
- NADH (MNXM10; chebi:57945), C21H27N7O14P2, charge -2, SMILES NC(=O)C1=CN([C@@H]2O[C@H](COP(=O)([O-])OP(=O)([O-])OC[C@H]3O[C@@H](N4C=NC5=C4N=CN=C5N)[C@H](O)[C@@H]3O)[C@@H](O)[C@H]2O)C=CC1
- acetyl-CoA (MNXM1104266; chebi:57288), C23H34N7O17P3S, charge -4, SMILES CC(=O)SCCNC(=O)CCNC(=O)[C@H](O)C(C)(C)COP(=O)([O-])OP(=O)([O-])OC[C@H]1O[C@@H](N2C=NC3=C2N=CN=C3N)[C@H](O)[C@@H]1OP(=O)([O-])[O-]
- (7Z,10Z,13Z,16Z)-docosatetraenoyl-CoA (MNXM1104760; chebi:73856), C43H66N7O17P3S, charge -4, SMILES CCCCC/C=C\C/C=C\C/C=C\C/C=C\CCCCCC(=O)SCCNC(=O)CCNC(=O)[C@H](O)C(C)(C)COP(=O)([O-])OP(=O)([O-])OC[C@H]1O[C@@H](N2C=NC3=C2N=CN=C3N)[C@H](O)[C@@H]1OP(=O)([O-])[O-]
- H(+) (MNXM1; mnx:PROTON), H, charge 1, SMILES [H+]
- H2O2 (MNXM732620; chebi:16240), H2O2, charge 0, SMILES [H]OO[H]
- (9Z,12Z,15Z,18Z)-tetracosatetraenoyl-CoA (MNXM1104014; chebi:74087), C45H70N7O17P3S, charge -4, SMILES CCCCC/C=C\C/C=C\C/C=C\C/C=C\CCCCCCCC(=O)SCCNC(=O)CCNC(=O)[C@H](O)C(C)(C)COP(=O)([O-])OP(=O)([O-])OC[C@H]1O[C@@H](N2C=NC3=C2N=CN=C3N)[C@H](O)[C@@H]1OP(=O)([O-])[O-]
- CoA (MNXM727276; chebi:57287), C21H32N7O16P3S, charge -4, SMILES CC(C)(COP(=O)([O-])OP(=O)([O-])OC[C@H]1O[C@@H](N2C=NC3=C2N=CN=C3N)[C@H](O)[C@@H]1OP(=O)([O-])[O-])[C@@H](O)C(=O)NCCC(=O)NCCS
- O2 (MNXM735438; chebi:15379), O2, charge 0, SMILES O=O
- NAD(+) (MNXM8; chebi:57540), C21H26N7O14P2, charge -1, SMILES NC(=O)C1=CC=C[N+]([C@@H]2O[C@H](COP(=O)([O-])OP(=O)([O-])OC[C@H]3O[C@@H](N4C=NC5=C4N=CN=C5N)[C@H](O)[C@@H]3O)[C@@H](O)[C@H]2O)=C1
- H2O (WATER; mnx:WATER), H2O, charge 0, SMILES [H]O[H]

The same reaction in each source database:
- BiGG: Acetyl-CoA + Hydrogen peroxide + H+ + Nicotinamide adenine dinucleotide - reduced + Adrenyl coenzyme A = Coenzyme A + H2O H2O + Nicotinamide adenine dinucleotide + O2 O2 + Tetracosatetraenoyl coenzyme A
- VMH: Nicotinamide adenine dinucleotide + Coenzyme A + O2 + Water + tetracosatetraenoyl coenzyme A => h + Nicotinamide adenine dinucleotide - reduced + Acetyl-CoA + Hydrogen peroxide + adrenyl coenzyme A

Names: Beta oxidation of long chain fatty acid

Source identifiers: BiGG FAOXC2442246x, VMH FAOXC2442246x
MetaNetX MNXR99363
